Target: GluK1
Class: ligand-gated ion channel
Family: Ionotropic glutamate receptors
Genes: human GRIK1; mouse Grik1; rat Grik1

Ligands:
1. (S)-4-AHCP (agonist, full agonist, non-selective; human)
2. (S)-5-iodowillardiine (agonist, non-selective; human)
3. 8-deoxy-neodysiherbaine (agonist, full agonist, non-selective; human)
4. ATPA (agonist, full agonist, non-selective; human)
5. LY339434 (agonist, selective; pKi 7.8-7.9; human; PMID 9849663)
6. SYM2081 (agonist; pKi 9.2; rat; PMID 18578478)
7. SYM2081 (agonist, full agonist, non-selective; pKi 8.5; human; PMID 10821708)
8. [3H]SYM2081 (agonist, full agonist, non-selective; human)
9. [3H]kainate (agonist, full agonist, non-selective; human)
10. domoic acid (agonist, full agonist, non-selective; human)
11. dysiherbaine (agonist, full agonist, non-selective; pKi 9.1; rat; PMID 11160654)
12. kainate (agonist, full agonist, non-selective; pKi 6.8; human; PMID 9849663)
13. concanavalin A (allosteric modulator, positive, non-selective; human)
14. 2,4-epi-neodysiherbaine (antagonist, selective; human)
15. ACET (antagonist, selective; human)
16. LY382884 (antagonist, selective; human)
17. LY466195 (antagonist, selective; human)
18. MSVIII-19 (antagonist, selective; human)
19. NS3763 (antagonist, selective; human; non-competitive)
20. UBP302 (antagonist, selective; human)
21. UBP310 (antagonist, selective; human)
22. [3H]UBP310 (antagonist, non-selective; pKd 7.7; human; PMID 20837679)